# hsa-miR-191-5p

Organism: Rattus norvegicus
Source: miRTarBase
Content: experimentally tested microRNA to target interactions; genes are those of the organism named

Repressed targets with strong evidence (1):
- Cdk6 (cyclin-dependent kinase 6): Flow, Immunohistochemistry, Luciferase reporter assay, qRT-PCR, Western blot (site GCAUAAUUAUUCUUAUUCCGUUU); PMID 21956418
